Fumarate hydratase class II (fumC, b1611, UniProt P05042); also called Fumarase C

Organism: Escherichia coli K-12 MG1655
EC: 4.2.1.2
Location: Cytoplasm
General function: Involved in fumarate hydratase activity
Specific function: (S)-malate = fumarate + H(2)O

Reactions:
Fumaric acid + Water => L-Malic acid

Metabolites:
Fumaric acid; L-Malic acid; Water

Gene Ontology:
Component: macromolecular complex; protein complex; tricarboxylic acid cycle enzyme complex
Function: carbon-oxygen lyase activity; catalytic activity; fumarate hydratase activity; hydro-lyase activity; lyase activity
Process: acetyl-CoA catabolic process; acetyl-CoA metabolic process; carboxylic acid metabolic process; cellular metabolic process; coenzyme metabolic process; cofactor metabolic process; dicarboxylic acid metabolic process; fumarate metabolic process; metabolic process; organic acid metabolic process; oxoacid metabolic process; tricarboxylic acid cycle

References:
PMID 9097039, PMID 9278503, PMID 12021453, PMID 3005475, PMID 16738553, PMID 6328431, PMID 14990798, PMID 1917897, PMID 8496960, PMID 8909293, PMID 9098893, PMID 3541901, PMID 3282546